Automatic matches of the figure's words to Homo sapiens gene names (unchecked): LRP5, LRP6, APC, CTNNB1, LGR5

Caption: Schematic diagram of the mechanism of NGR1 in alleviating colitis. DSS caused widespread mucosal inflammation epithelial injury. This was manifested by the decreased expression of tight junction proteins, reduced mucus production in goblet cells, and increased intestinal permeability in colitis mice. Additionally, Lgr5+ ISCs were in obviously deficiency in colitis mice, with aberrant down-regulation of the Wnt/β-Catenin signaling. However, NGR1 amplified the expression of the ISC marker Lgr5, elevated the expression of genes associated with ISC differentiation, enhanced the incorporation of BrdU in the crypt and promoted epithelial restoration to alleviate DSS-induced colitis in mice, at least partially, by activating the Wnt/β-Catenin signaling pathway
Paper: Notoginsenoside R1 promotes Lgr5+ stem cell and epithelium renovation in colitis mice via activating Wnt/β-Catenin signaling. Zhi-lun Yu, et al. Acta Pharmacol Sin. 2024 Mar 15;45(7). PMC11192909, F0
Pathway figure: Mechanism of NGR1 in alleviating colitis
